A drug

Properties
- Formula: Sb2S3
- Exact mass: 337.7238
- Mol weight: 339.715

Efficacy
- Pharmaceutic aid

This drug is Antimony trisulfide colloid (USAN).
KEGG drug D02960

Comment
- Same as: C19328

Cross-references
- CAS: 1345-04-6
- PubChem: 17397117
- ChEBI: 82390
- NIKKAJI: J44.822B
- » Japanese version   » Back
